Organism: Escherichia coli K-12 MG1655
Location: Cell inner membrane; Multi-pass membrane protein
General function: Involved in cation transmembrane transporter activity
Specific function: Low-affinity potassium transport system. Interacts with trk system potassium uptake protein trkA and requires trkE for transport activity

## Metabolites
Hydrogen ion; Potassium

## Gene Ontology
Component: cell part; integral to membrane; intrinsic to membrane; membrane part
Function: cation transmembrane transporter activity; ion transmembrane transporter activity; substrate-specific transmembrane transporter activity; transmembrane transporter activity; transporter activity
Process: cation transport; establishment of localization; ion transport; transmembrane transport; transport

## References
PMID 9278503, PMID 15919996, PMID 1379743, PMID 16738553, PMID 2243799, PMID 16397293, PMID 7896723

Protein: Trk system potassium uptake protein trkH (trkH, b3849, UniProt P0AFZ7)